A biochemical reaction

[Equation]
Chenodeoxycholoyl-CoA + Taurine <=> Taurochenodeoxycholate + CoA

[Compounds]
- CoA (C00010, C21H36N7O16P3S)
- Taurine (C00245, C2H7NO3S)
- Chenodeoxycholoyl-CoA (C05337, C45H74N7O19P3S)
- Taurochenodeoxycholate (C05465, C26H45NO6S)

[Substrate-product pairs]
- CoA / Chenodeoxycholoyl-CoA (RC00004)
- Taurine / Taurochenodeoxycholate (RC00096)

[Pathways]
- Primary bile acid biosynthesis (map00120)

The reaction described above: 3alpha,7alpha-dihydroxy-5beta-cholanoyl-CoA:taurine N-choloyltransferase
KEGG reaction R08745
Also called: chenodeoxycholoyl-CoA:taurine N-chenodeoxycholoyltransferase

[Enzymes]
- bile acid-CoA:amino acid N-acyltransferase (EC 2.3.1.65)

[Orthologs]
- bile acid-CoA:amino acid N-acyltransferase (BAAT, K00659): human BAAT

[Cross-references]
- RHEA: 49787
